Suv39h2 (MGI:MGI:1890396)
GO-CAM causal activity model. Organism: Mus musculus.

Annotated activities:
- Suv39h2 has RNA polymerase II transcription regulatory region sequence-specific DNA binding [direct assay: PMID 21402781]
- Suv39h2 has histone H3K9 methyltransferase activity [genetic interaction: PMID 15788566]
- Suv39h2 has histone H3K9me2 methyltransferase activity [genetic interaction: PMID 23451023]
- Suv39h2 acts causally upstream of or within cellular response to hypoxia [sequence orthology: PMID 21402781]
- Suv39h2 acts causally upstream of or within negative regulation of transcription by RNA polymerase II [sequence orthology: PMID 21402781]
- Suv39h2 has protein methyltransferase activity [direct assay: PMID 11094092]
Other statements:
- Suv39h2 (located in heterochromatin) [direct assay: PMID 11094092]
- Suv39h2 (located in nucleus) [direct assay: PMID 21402781]